phosphoglucomutase

Organism: Saccharomyces cerevisiae S288C

Reactions catalysed:
Glucose 1-phosphate => Glucose 6-phosphate
β-D-Glucose 6-phosphate <=> Glucose 1-phosphate

Subunits:
Phosphoglucomutase 1 (PGM1, UniProt P33401), EC 5.4.2.2. Minor phosphoglucomutase isozyme that catalyzes the interconversion of glucose 1-phosphate and glucose 6-phosphate (PubMed:5784209). Constitutes about 10-20% of the phosphoglucomutase activity in the cell (PubMed:14264884, PubMed:5231755). Key enzyme in hexose metabolism. The forward reaction is an essential step in the energy metabolism of galactose since the product of the galactose pathway enzymes in yeast is glucose 1-phosphate. The reverse reaction is an essential step for biosynthesis when carbon sources other than galactose are the energy source because glucose 1-phosphate is the starting point for the synthesis of UDP-glucose, which acts as a precursor for the synthesis of oligosaccharides and trehalose (PubMed:14264884).
Phosphoglucomutase 2 (PGM2, UniProt P37012), EC 5.4.2.2. Major phosphoglucomutase isozyme that catalyzes the reversible interconversion of glucose 1-phosphate and glucose 6-phosphate (PubMed:5784209). Constitutes about 80-90% of the phosphoglucomutase activity in the cell (PubMed:14264884, PubMed:5231755). Key enzyme in hexose metabolism. The forward reaction is an essential step in the energy metabolism of galactose since the product of the galactose pathway enzymes in yeast is glucose 1-phosphate. The reverse reaction is an essential step for biosynthesis when carbon sources other than galactose are the energy source because glucose 1-phosphate is the starting point for the synthesis of UDP-glucose, which acts as a precursor for the synthesis of oligosaccharides and trehalose (PubMed:14264884).